Pathway: L-valine biosynthesis
Organism: Salmonella typhimurium (strain LT2 / SGSC1412 / ATCC 700720)

Class: Amino-acid biosynthesis

Sub-pathway: L-valine from pyruvate
Step 1 of 4: Acetolactate synthase isozyme 3 small subunit, gene ilvH (STM0117), UniProt P21622, EC 2.2.1.6
  2 pyruvate + H(+) = (2S)-2-acetolactate + CO2 [RHEA:25249]
  Regulation: Sensitive to valine inhibition.
Step 1 of 4: Acetolactate synthase isozyme 3 large subunit, gene ilvI (STM0116), UniProt P40811, EC 2.2.1.6
  2 pyruvate + H(+) = (2S)-2-acetolactate + CO2 [RHEA:25249]
  Cofactors: Mg(2+), thiamine diphosphate
  Regulation: Sensitive to valine inhibition.
Step 2 of 4: Ketol-acid reductoisomerase (NADP(+)), gene ilvC (STM3909), UniProt P05989, EC 1.1.1.86
  (2R)-2,3-dihydroxy-3-methylbutanoate + NADP(+) = (2S)-2-acetolactate + NADPH + H(+) [RHEA:22068] PMID:4388025
  (2R,3R)-2,3-dihydroxy-3-methylpentanoate + NADP(+) = (S)-2-ethyl-2-hydroxy-3-oxobutanoate + NADPH + H(+) [RHEA:13493]
  Cofactors: Mg(2+)
  Function: Involved in the biosynthesis of branched-chain amino acids (BCAA). Catalyzes an alkyl-migration followed by a ketol-acid reduction of (S)-2-acetolactate (S2AL) to yield (R)-2,3-dihydroxy-isovalerate. In the isomerase reaction, S2AL is rearranged via a Mg-dependent methyl migration to produce 3-hydroxy-3-methyl-2-ketobutyrate (HMKB). In the reductase reaction, this 2-ketoacid undergoes a metal-dependent reduction by NADPH to yield (R)-2,3-dihydroxy-isovalerate.
  Evidence for the pathway: by sequence model
Step 3 of 4: Dihydroxy-acid dehydratase, gene ilvD (STM3904), UniProt P40810, EC 4.2.1.9
  (2R)-2,3-dihydroxy-3-methylbutanoate => 3-methyl-2-oxobutanoate + H2O [RHEA:24809]
  (2R,3R)-2,3-dihydroxy-3-methylpentanoate => (S)-3-methyl-2-oxopentanoate + H2O [RHEA:27694]
  Cofactors: [2Fe-2S] cluster, Mg(2+)
  Evidence for the pathway: by sequence model
Step 4 of 4: Branched-chain-amino-acid aminotransferase, gene ilvE (STM3903), UniProt P0A1A5, EC 2.6.1.42
  L-leucine + 2-oxoglutarate = 4-methyl-2-oxopentanoate + L-glutamate [RHEA:18321]
  L-isoleucine + 2-oxoglutarate = (S)-3-methyl-2-oxopentanoate + L-glutamate [RHEA:24801]
  L-valine + 2-oxoglutarate = 3-methyl-2-oxobutanoate + L-glutamate [RHEA:24813]
  Cofactors: pyridoxal 5'-phosphate
